Pathway: D-alanine biosynthesis
Organism: Psychrobacter sp. (strain PRwf-1)

Class: Amino-acid biosynthesis

Sub-pathway: D-alanine from L-alanine
Step 1 of 1: Alanine racemase, gene alr (PsycPRwf_0782), UniProt A5WDJ3, EC 5.1.1.1
  L-alanine = D-alanine [RHEA:20249]
  Cofactors: pyridoxal 5'-phosphate
  Evidence for the pathway: by sequence model
